Relations of Homo sapiens ZNF814 in Comparative Toxicogenomics Database, through Pathway Commons
This database curates links between chemicals and genes. Its gene-to-gene pairs are inferred by rule, often only because both genes are linked to the same chemical, so the cited papers may not show a direct effect.

ZNF814 has its expression controlled by NOG [PMID 27188386].
ZNF814 is affected by all-trans-retinoic acid [PMID 21934132]; benzo[a]pyrene [PMID 27901495]; benzo[e]pyrene [PMID 30157460]; cadmium dichloride [PMID 26472689]; dorsomorphin [PMID 27188386]; doxorubicin [PMID 29803840]; entinostat [PMID 26272509, 27188386]; fulvestrant [PMID 31601247]; mercury dichloride [PMID 27188386]; methapyrilene [PMID 30157460]; methylmercury chloride [PMID 28001369]; sunitinib [PMID 31533062]; urethane [PMID 28818685]; valproic acid [PMID 23179753, 26272509, 27188386]; vorinostat [PMID 27188386].